# chromosome segregation in meiosis protein 2
KEGG ortholog K29180
Symbol: CSM2

[Pathways]
- Homologous recombination (map03440)
